A drug

## Properties
* Formula: C23H32N6O4S. 2HCl
* Exact mass: 560.1739
* Mol weight: 561.52

## Efficacy
* Vasodilator, Impotence therapy, Phosphodiesterase V inhibitor

## Targets
* PDE5

## Pathways of the targets
* cGMP-PKG signaling pathway (hsa04022)

## Metabolism
* Enzyme: CYP3A4

## Class
* Cardiovascular agent
* DG01509  Phosphodiesterase V inhibitor
* Metabolizing enzyme substrate
* DG01633  CYP3A/CYP3A4 substrate
* DG02913  CYP3A4 substrate

Name of this drug: Vardenafil dihydrochoride (USAN)
KEGG drug D02731
Also called: Levitra (TN)

## Classification
* Anatomical Therapeutic Chemical (ATC) classification > G GENITO URINARY SYSTEM AND SEX HORMONES > G04 UROLOGICALS > G04B UROLOGICALS > G04BE Drugs used in erectile dysfunction > G04BE09 Vardenafil
* Drug groups > Cardiovascular agent > DG01509  Phosphodiesterase V inhibitor > DG00487  Vardenafil
* Drug groups > Metabolizing enzyme substrate > DG01633  CYP3A/CYP3A4 substrate > DG02913  CYP3A4 substrate > DG00487  Vardenafil
* Target-based classification of drugs > Enzymes > Hydrolases (EC3) > Phosphodiesterases > PDE5
* Drug metabolizing enzymes and transporters [br08309.html] > Drug metabolizing enzymes

## Comment
* Treatment of erectile dysfunction
* ATC code: G04BE09
* Chemical structure group: DG00487
* Product (DG00487): D03260<JP/US>

## Cross-references
* CAS: 224789-15-5
* PubChem: 17396898
* LigandBox: D02731
